One subsystem of iJR904, a genome-scale metabolic model of Escherichia coli str. K-12 substr. MG1655: 8 reactions and 11 genes.

reaction | equation | compartment | EC | gene rule | PMID
Phosphoglycerate dehydrogenase | 3-Phospho-D-glycerate + NAD+ => 3-Phosphohydroxypyruvate + H+ + NADH | cytosol | 1.1.1.95 | serA | -
Phosphoserine transaminase | 3-Phosphohydroxypyruvate + L-Glutamate => 2-Oxoglutarate + O-Phospho-L-serine | cytosol | 2.6.1.52 | serC | -
Phosphoserine phosphatase (L-serine) | H2O + O-Phospho-L-serine => Phosphate + L-Serine | cytosol | 3.1.3.3 | serB | -
Glycine hydroxymethyltransferase, reversible | L-Serine + 5,6,7,8-Tetrahydrofolate => Glycine + H2O + 5,10-Methylenetetrahydrofolate | cytosol | 2.1.2.1 | glyA | -
L-serine deaminase | L-Serine => Ammonium + Pyruvate | cytosol | 4.3.1.15, 4.3.1.19, 4.3.1.17 | (tdcG and tdcG) or sdaA or tnaA or sdaB | -
L-threonine dehydrogenase | NAD+ + L-Threonine => L-2-Amino-3-oxobutanoate + H+ + NADH | cytosol | 1.1.1.103 | tdh | -
Glycine C-acetyltransferase | L-2-Amino-3-oxobutanoate + CoA => Acetyl-CoA + Glycine | cytosol | 2.3.1.29, 2.3.1.37 | kbl | -
D-serine deaminase | D-Serine => Ammonium + Pyruvate | cytosol | 4.3.1.18 | dsdA | -

Subsystem: Glycine and Serine Metabolism